RHEA:79691: variecoladiene + 4 reduced [NADPH--hemoprotein reductase] + 4 O2 = variecolin + 4 oxidized [NADPH--hemoprotein reductase] + 6 H2O + 4 H(+)

Left side:
- variecoladiene: CHEBI:230481; formula C25H40, charge 0; SMILES C=C(C)[C@H]1CC[C@@]2(C)CC[C@]3(C)C[C@H]4[C@@H](C)CC[C@H]4/C(C)=C\C[C@H]3[C@H]12
- 4 x reduced [NADPH--hemoprotein reductase]: GENERIC:11964; reactive part FMNH2 (CHEBI:57618)
- 4 x O2 [dioxygen]: CHEBI:15379; formula O2, charge 0; SMILES O=O
Right side:
- variecolin: CHEBI:66349; formula C25H36O2, charge 0; SMILES C=C(C)[C@H]1CC[C@@]2(C)CC[C@]3(C)C[C@H]4[C@@H](C)CC(=O)[C@H]4/C(C=O)=C\C[C@H]3[C@H]12
- 4 x oxidized [NADPH--hemoprotein reductase]: GENERIC:11965; reactive part FMN (CHEBI:58210)
- 4 x H(+) [hydron]: CHEBI:15378; formula H, charge 1; SMILES [H+]
- 6 x H2O [water]: CHEBI:15377; formula H2O, charge 0; SMILES O
Reaction SMILES (left to right): [H][C@@]12C/C=C(/C)[C@]3([H])CC[C@H](C)[C@]3([H])C[C@@]1(C)CC[C@]1(C)CC[C@H](C(=C)C)[C@]12[H].CC1=C(C)C=C2C(=C1)NC1=C(NC(=O)NC1=O)N2C[C@H](O)[C@H](O)[C@H](O)COP(=O)([O-])[O-].CC1=C(C)C=C2C(=C1)NC1=C(NC(=O)NC1=O)N2C[C@H](O)[C@H](O)[C@H](O)COP(=O)([O-])[O-].CC1=C(C)C=C2C(=C1)NC1=C(NC(=O)NC1=O)N2C[C@H](O)[C@H](O)[C@H](O)COP(=O)([O-])[O-].CC1=C(C)C=C2C(=C1)NC1=C(NC(=O)NC1=O)N2C[C@H](O)[C@H](O)[C@H](O)COP(=O)([O-])[O-].O=O.O=O.O=O.O=O>>[H]C(=O)/C1=C/C[C@]2([H])[C@](C)(CC[C@]3(C)CC[C@H](C(=C)C)[C@]32[H])C[C@@]2([H])[C@@H](C)CC(=O)[C@@]12[H].CC1=C(C)C=C2C(=C1)/N=C1/C(=O)[N-]C(=O)N=C1N2C[C@H](O)[C@H](O)[C@H](O)COP(=O)([O-])[O-].CC1=C(C)C=C2C(=C1)/N=C1/C(=O)[N-]C(=O)N=C1N2C[C@H](O)[C@H](O)[C@H](O)COP(=O)([O-])[O-].CC1=C(C)C=C2C(=C1)/N=C1/C(=O)[N-]C(=O)N=C1N2C[C@H](O)[C@H](O)[C@H](O)COP(=O)([O-])[O-].CC1=C(C)C=C2C(=C1)/N=C1/C(=O)[N-]C(=O)N=C1N2C[C@H](O)[C@H](O)[C@H](O)COP(=O)([O-])[O-].[H]O[H].[H]O[H].[H]O[H].[H]O[H].[H]O[H].[H]O[H].[H+].[H+].[H+].[H+]
Status: approved, chemically balanced.

Enzymes curated in Swiss-Prot (1 proteins, 1 organisms):
- Aspergillus aculeatus (strain ATCC 16872 / CBS 172.66 / WB 5094): vrcB, Cytochrome P450 monooxygenase vrcB (A0A1L9WQK2; physiological direction left-to-right; experimental; PMID:38261827)

Literature: PMID:38261827
